Ortholog: atrial natriuretic peptide receptor 1
KEGG ortholog K12323
Symbol: NPR1, ANPRA
EC: 4.6.1.2

Reactions catalysed:
GTP <=> 3',5'-Cyclic GMP + Diphosphate (R00434)

Pathways:
Purine metabolism (map00230)
Metabolic pathways (map01100)
cGMP-PKG signaling pathway (map04022)
cAMP signaling pathway (map04024)
Hormone signaling (map04081)
Vascular smooth muscle contraction (map04270)
Thermogenesis (map04714)
Oxytocin signaling pathway (map04921)
Regulation of lipolysis in adipocytes (map04923)
Renin secretion (map04924)
Aldosterone synthesis and secretion (map04925)

Functional classification:
KEGG Orthology (KO) > Brite Hierarchies > Protein families: metabolism > Protein kinases
Enzymes > 4. Lyases > 4.6  Phosphorus-oxygen lyases > 4.6.1  Phosphorus-oxygen lyases (only sub-subclass identified to date) > 4.6.1.2  guanylate cyclase
Protein kinases > Serine/threonine kinases: Other > RGC family [OT]

Genes in model organisms:
Homo sapiens (human): NPR1
Mus musculus (house mouse): Npr1
Drosophila melanogaster (fruit fly): CG31183, 2R:complement(<20986833..>20991171) CG3216
Caenorhabditis elegans (nematode): gcy-28, gcy-17
Rattus norvegicus (rat): Npr1
Danio rerio (zebrafish): npr1b, npr1a

Cross-references:
GO: 0004383

References:
Lowe DG et al. Human atrial natriuretic peptide receptor defines a new paradigm for second messenger signal transduction. EMBO J 8:1377-84 (1989) PMID:2569967
